RHEA:60408: iron(III) salmochelin esterase

Enzyme classification: EC 3.1.1.109, iron(III) salmochelin esterase
Equation: Fe(III)-[N-(C-5-[deoxy-beta-D-glucosyl]-2,3-dihydroxybenzoyl)-L-serine]2 + H2O + H(+) = Fe(III)-[N-(C-5-[deoxy-beta-D-glucosyl]-2,3-dihydroxybenzoyl)-L-serine] + N-(C-5-[deoxy-beta-D-glucosyl]-2,3-dihydroxybenzoyl)-L-serine
Left side:
- Fe(III)-[N-(C-5-[deoxy-beta-D-glucosyl]-2,3-dihydroxybenzoyl)-L-serine]2 [Fe(III)-[N-(C-5-[deoxy-β-D-glucosyl]-2,3-dihydroxybenzoyl)-L-serine]2(2−)]: CHEBI:143776; formula C32H35FeN2O21, charge -2; SMILES O=C1N[C@H](C(=O)[O-])COC(=O)[C@H](CO)NC(=O)c2cc([C@@H]3O[C@H](CO)[C@@H](O)[C@H](O)[C@H]3O)cc3c2O[Fe-]2(Oc4cc([C@@H]5O[C@H](CO)[C@@H](O)[C@H](O)[C@H]5O)cc1c4O2)O3
- H2O [water]: CHEBI:15377; formula H2O, charge 0; SMILES O
- H(+) [hydron]: CHEBI:15378; formula H, charge 1; SMILES [H+]
Right side:
- Fe(III)-[N-(C-5-[deoxy-beta-D-glucosyl]-2,3-dihydroxybenzoyl)-L-serine] [Fe(III)-[N-(C-5-[deoxy-β-D-glucosyl]-2,3-dihydroxybenzoyl)-L-serinate]]: CHEBI:143777; formula C16H18FeNO11, charge 0; SMILES O=C(N[C@@H](CO)C(=O)[O-])c1cc([C@@H]2O[C@H](CO)[C@@H](O)[C@H](O)[C@H]2O)cc2c1O[Fe+]O2
- N-(C-5-[deoxy-beta-D-glucosyl]-2,3-dihydroxybenzoyl)-L-serine [N-(C-5-[deoxy-β-D-glucosyl]-2,3-dihydroxybenzoyl)-L-serinate]: CHEBI:143778; formula C16H20NO11, charge -1; SMILES O=C(N[C@@H](CO)C(=O)[O-])c1cc([C@@H]2O[C@H](CO)[C@@H](O)[C@H](O)[C@H]2O)cc(O)c1O
Reaction SMILES (left to right): O=C1N[C@H](C(=O)[O-])COC(=O)[C@H](CO)NC(=O)C2=C3O[Fe-]4(OC5=CC([C@@H]6O[C@H](CO)[C@@H](O)[C@H](O)[C@H]6O)=CC1=C5O4)OC3=CC([C@@H]1O[C@H](CO)[C@@H](O)[C@H](O)[C@H]1O)=C2.[H]O[H].[H+]>>O=C(N[C@@H](CO)C(=O)[O-])C1=C2O[Fe+]OC2=CC([C@@H]2O[C@H](CO)[C@@H](O)[C@H](O)[C@H]2O)=C1.O=C(N[C@@H](CO)C(=O)[O-])C1=C(O)C(O)=CC([C@@H]2O[C@H](CO)[C@@H](O)[C@H](O)[C@H]2O)=C1
Status: approved, chemically balanced.
Cross-references: MetaCyc RXN-20012

Enzymes curated in Swiss-Prot (1 proteins, 1 organisms):
- Escherichia coli O6:H1 (strain CFT073 / ATCC 700928 / UPEC): iroD, Iron(III) salmochelin esterase (A0A0H2V660; experimental; PMID:16076215)

Literature: PMID:16076215
